Complex: mu-Calpain complex
Organism: Mus musculus
Complex Portal accession: CPX-4304
Also called: Calpain-1 complex; CAPN1/CAPNS1 complex; CAPN1/S1 complex; Conventional Calpain complex
Assembly: Heterodimer

A calcium-dependent protease complex that processes the substrate by limited proteolysis rather than degrading it. In some cases the proteolytic action activates the substrate, for example, it cleaves Cdk5r1/p35 (P61809) into its p25 form that is associated with Alzheimer's disease in human. Involved in cytoskeletal remodeling, signal transduction and implicated in cell cycle regulation and apoptosis. Finely-balanced calpain homeostasis is required as both over and under-activation causes disease. Calpain complexes recognise their substrates based on a short peptide sequence. Inhibited by the intrinsically-unstructured calpastatin (P51125) by its tight binding to the calpain catalytic subunit.

Properties: Calpain (Capn1/muCL) and its small regulatory subunit (Capns1/30K) bind via their respective 5th (of 5) EF-hand motifs. The N-terminus of CAPNS1 contains hydrophobic Gly-clusters, the Gly-rich domain. The catalytically-active cleft is rather deep and narrow which might explains calpain's preference for digesting inter-domain unstructured regions. It is formed by the two calpain protease core domains, PC1 and PC2, containing one Ca2+-binding sites per core. Calcium binding to several domains of both subunits releases the steric hindrance by allowing PC1 and PC2 to move closer to each other while the secondary structures remain essentially unchanged and may result in the dissociation of the small regulatory subunit from the catalytic subunits. Most other members of the calpain family of proteins do not require a regulatory subunit and are activated directly by calcium binding.

Gene Ontology: calcium ion binding (GO:0005509); calcium-dependent cysteine-type endopeptidase activity (GO:0004198); proteolysis (GO:0006508); calpain complex (GO:0110158)

Components:
- Capn1 (Calpain-1 catalytic subunit, UniProt O35350), 1 copy
- Capns1 (Calpain small subunit 1, UniProt O88456), 1 copy

Ligands: Calcium ion (Ca2+, CHEBI:29108)
Antagonists: Calpastatin (CAST, P51125)
EC: 3.4.22.52
Evidence: biological system reconstruction evidence based on homology evidence used in manual assertion (ECO:0005610)
References: PMID 21864727, PMID 10639123, PMID 22711986, PMID 9271093, PMID 21849499, PMID 16411745